# Narnatumab (USAN)
KEGG drug D10074

Properties:
* Formula: C6454H10026N1754O2020S44
* Exact mass: 145830.3442
* Mol weight: 145920.15
* Type: Peptide Monoclonal antibody
* Sequence: (Heavy chain) EVQLVESGGG LVQPGGSLRL SCAASGFTFS SYLMTWVRQA PGKGLEWVAN IKQDGSEKYY VDSVKGRFTI SRDNAKNSLN LQMNSLRAED TAVYYCTRDG YSSGRHYGMD VWGQGTTVIV SSASTKGPSV FPLAPSSKST SGGTAALGCL VKDYFPEPVT VSWNSGALTS GVHTFPAVLQ SSGLYSLSSV VTVPSSSLGT QTYICNVNHK PSNTKVDKRV EPKSCDKTHT CPPCPAPELL GGPSVFLFPP YNSTYRVVSV LTVLHQDWLN GKEYKCKVSN KALPAPIEKT ISKAKGQPRE PQVYTLPPSR EEMTKNQVSL TCLVKGFYPS DIAVEWESNG QPENNYKTTP PVLDSDGSFF LYSKLTVDKS RWQQGNVFSC SVMHEALHNH YTQKSLSLSP GK (Light chain) EIVLTQSPAT LSLSPGERAT LSCRASQSVS RYLAWYQQKP GQAPRLLIYDASNRATGIPA RFSGSGSGTD FTLTISSLEP EDFAVYYCQQ RSNWPRTFGQGTKVEIKRTV AAPSVFIFPP SDEQLKSGTA SVVCLLNNFY PREAKVQWKVDNALQSGNSQ ESVTEQDSKD STYSLSSTLT LSKADYEKHK VYACEVTHQGLSSPVTKSFN RGEC (Disulfide bridge: H22-H96, H149-H205, H225-L214, H231-H'231, H234-H'234, H266-H326, H372-H430, H'22-H'96, H'149-H'205, H'225-L'214, H'266-H'326, H'372-H'430, L23-L88, L134-L194, L'23-L'88, L134-L'19)

Efficacy:
* Antineoplastic

Targets:
* RON

Classification:
* Target-based classification of drugs > Protein kinases > Receptor tyrosine kinases (RTK) > MET family > RON

Cross-references:
* PubChem: 135626794
